Pathway: urea degradation
Organism: Bradyrhizobium diazoefficiens (strain JCM 10833 / BCRC 13528 / IAM 13628 / NBRC 14792 / USDA 110)

Class: Nitrogen metabolism

Sub-pathway: CO(2) and NH(3) from urea (urease route)
Step 1 of 1: Urease subunit gamma, gene ureA (blr1454), UniProt Q89UG3, EC 3.5.1.5
  urea + 2 H2O + H(+) = hydrogencarbonate + 2 NH4(+) [RHEA:20557]
  Location: Cytoplasm
  Evidence for the pathway: by sequence model
Step 1 of 1: Urease subunit beta, gene ureB (blr1455), UniProt Q89UG2, EC 3.5.1.5
  urea + 2 H2O + H(+) = hydrogencarbonate + 2 NH4(+) [RHEA:20557]
  Location: Cytoplasm
  Evidence for the pathway: by sequence model
Step 1 of 1: Urease subunit alpha, gene ureC (blr1457), UniProt Q89UG0, EC 3.5.1.5
  urea + 2 H2O + H(+) = hydrogencarbonate + 2 NH4(+) [RHEA:20557]
  Cofactors: Ni cation
  Location: Cytoplasm
  Evidence for the pathway: by sequence model
